Chromatin-associated proteins

Organism: Plasmodium falciparum 3D7
Source: Malaria Parasite Metabolic Pathways (MPMP)

Category: Genetic Information Processing > Histones and their modifications

Proteins in the map:
- PF3D7_0629700: SET domain protein, putative
- PF3D7_1322100: set domain-containing protein 2
- PF3D7_0827800: SET domain protein, putative
- PF3D7_0910000: histone-lysine n-methyltransferase set4
- PF3D7_1214200: histone-lysine n-methyltransferase SET5
- PF3D7_1355300: histone-lysine N-methyltransferase, putative
- PF3D7_1115200: histone-lysine n-methyltransferase set7
- PF3D7_0403900: SET domain protein, putative
- PF3D7_0508100
- PF3D7_1221000: histone-lysine N-methyltransferase, H3 lysine-4 specific
- PF3D7_0823300
- PF3D7_0416400: histone acetyltransferase, putative
- PF3D7_1118600
- PF3D7_1426200: protein arginine N-methyltransferase 1
- PF3D7_0811500
- PF3D7_1361000: protein arginine N-methyltransferase 5, putative
- PF3D7_0809900: jmjc domain-containing protein 1, putative
- PF3D7_0602800: jmjc domain-containing protein 2, putative
- PF3D7_1122200
- PF3D7_1211600: lysine-specific histone demethylase 1, putative
- PF3D7_1328800: transcriptional regulatory protein sir2a
- PF3D7_1451400: transcriptional regulatory protein sir2b
- PF3D7_0925700: histone deacetylase 1
- PF3D7_1008000: histone deacetylase 2
- PF3D7_1472200: histone deacetylase, putative
- PF3D7_1033700: bromodomain protein 2
- PF3D7_1212900: bromodomain protein 2, putative
- PF3D7_0110500: bromodomain protein 3, putative; bdp3
- PF3D7_1475600: bromodomain protein 4, putative, bdp4
- PF3D7_1234100: bromodomain protein 5
- PF3D7_0724700
- PF3D7_1360700: E3 SUMO-protein ligase PIAS, putative
- PF3D7_0310200: phd finger protein, putative
- PF3D7_1008100
- PF3D7_1141800
- PF3D7_1433400
- PF3D7_0420000: zinc finger protein, putative
- PF3D7_1220900
- PF3D7_1140700: chromo domain-containing protein, putative
- PF3D7_1023900
